Candidate Homo sapiens genes, from OCR of the figure and alias matching: HGF, EGFR, MTOR, GRB2, GAB1, SRC

Caption: c-MET/HGF pathway in gastric cancer pathogenesis. Hepatocyte growth factor (HGF) binds to c-MET, causing phosphorylation and activation of tyrosine kinase domain with consequent triggering of down-stream signaling via PI3K/AKT/mTOR pathway as well as RAS/RAF/ERK/MAPK pathway, eventually leading to tumor cell proliferation, tumor survival, angiogenesis and metastasis.
Paper: MET Inhibitors for the Treatment of Gastric Cancer: What’s Their Potential?. Haidar El Darsa, et al. J Exp Pharmacol. 2020;12:349-361. PMC7547764, F1
Pathway figure: c-MET/HGF pathway in gastric cancer pathogenesis
